MNXR115638: pyrrolysine-tRNAPyl ligase

Reaction: diphosphate (MNXM11) + an L-pyrrolysyl-[tRNAPyl] (MNXM16652) + AMP (MNXM728294) = ATP (MNXM3) + L-pyrrolysine (MNXM739964) + a tRNAPyl (MNXM96121)
Not balanced or not checked.
Compounds:
- diphosphate (MNXM11; chebi:33019), HO7P2, charge -3, SMILES [H]OP(=O)([O-])OP(=O)([O-])[O-]
- an L-pyrrolysyl-[tRNAPyl] (MNXM16652; metacycM:Charged-PYL-tRNAs), C40H54N14O23P3*, charge -2, SMILES [*]OP(=O)([O-])OC[C@H]1O[C@@H](N2C=CC(N)=NC2=O)[C@H](O)[C@@H]1OP(=O)([O-])OC[C@H]1O[C@@H](N2C=CC(N)=NC2=O)[C@H](O)[C@@H]1OP(=O)([O-])OC[C@H]1O[C@@H](N2C=NC3=C(N)N=CN=C32)[C@H](OC(=O)[C@@H]([NH3+])CCCCNC(=O)[C@@H]2N=CC[C@H]2C)[C@@H]1O
- AMP (MNXM728294; chebi:456215), C10H12N5O7P, charge -2, SMILES NC1=NC=NC2=C1N=CN2[C@@H]1O[C@H](COP(=O)([O-])[O-])[C@@H](O)[C@H]1O
- ATP (MNXM3; chebi:30616), C10H12N5O13P3, charge -4, SMILES NC1=NC=NC2=C1N=CN2[C@@H]1O[C@H](COP(=O)([O-])OP(=O)([O-])OP(=O)([O-])[O-])[C@@H](O)[C@H]1O
- L-pyrrolysine (MNXM739964; chebi:58499), C12H21N3O3, charge 0, SMILES C[C@@H]1CC=N[C@H]1C(=O)NCCCC[C@H]([NH3+])C(=O)[O-]
- a tRNAPyl (MNXM96121; metacycM:PYL-tRNA), C28H34N11O21P3*, charge -3, SMILES [*]OP(=O)([O-])OC[C@H]1O[C@@H](N2C=CC(N)=NC2=O)[C@H](O)[C@@H]1OP(=O)([O-])OC[C@H]1O[C@@H](N2C=CC(N)=NC2=O)[C@H](O)[C@@H]1OP(=O)([O-])OC[C@H]1O[C@@H](N2C=NC3=C(N)N=CN=C32)[C@H](O)[C@@H]1O
EC numbers: 6.1.1.26 (pyrrolysine--tRNA(Pyl) ligase)

The same reaction in each source database:
- MetaCyc 6.1.1.26-RXN: ATP + L-pyrrolysine + a tRNAPyl => AMP + diphosphate + an L-pyrrolysyl-[tRNAPyl]
- ModelSEED rxn18997 (pyrrolysine-tRNAPyl ligase; 6.1.1.26-RXN.c; L-pyrrolysine:tRNAPyl ligase (AMP-forming); PylS; pyrrolysyl-tRNA synthetase): ATP + Pyrrolysine + PYL-tRNA = PPi + AMP + H+ + Charged-PYL-tRNAs
